Organism: Alteromonas mediterranea (strain DSM 17117 / CIP 110805 / LMG 28347 / Deep ecotype)

Sub-pathway: sulfite from sulfate
Step 1 of 3: Sulfate adenylyltransferase subunit 1, gene cysN (MADE_1006725), UniProt B4RTW4, EC 2.7.7.4
  sulfate + ATP + H(+) = adenosine 5'-phosphosulfate + diphosphate [RHEA:18133]
  Function: With CysD forms the ATP sulfurylase (ATPS) that catalyzes the adenylation of sulfate producing adenosine 5'-phosphosulfate (APS) and diphosphate, the first enzymatic step in sulfur assimilation pathway. APS synthesis involves the formation of a high-energy phosphoric-sulfuric acid anhydride bond driven by GTP hydrolysis by CysN coupled to ATP hydrolysis by CysD.
  Evidence for the pathway: by sequence model
Step 3 of 3: Phosphoadenosine 5'-phosphosulfate reductase, gene cysH1 (MADE_1016730), UniProt B4RYS5, EC 1.8.4.8
  [thioredoxin]-disulfide + sulfite + adenosine 3',5'-bisphosphate + 2 H(+) = [thioredoxin]-dithiol + 3'-phosphoadenylyl sulfate [RHEA:11724]
  Location: Cytoplasm
  Function: Catalyzes the formation of sulfite from phosphoadenosine 5'-phosphosulfate (PAPS) using thioredoxin as an electron donor.
  Evidence for the pathway: by sequence model

Sub-pathway: hydrogen sulfide from sulfite (NADPH route)
Step 1 of 1: Sulfite reductase [NADPH] hemoprotein beta-component, gene cysI (MADE_1016735), UniProt B4RYS6, EC 1.8.1.2
  hydrogen sulfide + 3 NADP(+) + 3 H2O = sulfite + 3 NADPH + 4 H(+) [RHEA:13801]
  Cofactors: siroheme, [4Fe-4S] cluster
  Evidence for the pathway: by sequence model

Pathway: hydrogen sulfide biosynthesis (sulfur metabolism) in Alteromonas mediterranea (strain DSM 17117 / CIP 110805 / LMG 28347 / Deep ecotype).
